Protein–protein interaction (ppi) network of tumor-specific mutated genes
Genomic landscape of oral squamous cell carcinoma from the southwest coast of Karnataka: insights from FFPE-based next-generation sequencing. Hafeeda Kunhabdulla, et al. Front Genet. 2026 Feb 25;17(NA). PMC12975139, F6

Protein–protein interaction (ppi) network of tumor-specific mutated genes. Protein–protein interaction network constructed using STRING v12 for 21 genes harboring exclusively tumor-specific mutations. The network comprises 19 nodes and 17 edges, significantly exceeding the expected number of interactions (p < 0.00847). Central nodes include TP53-associated interacting genes, suggesting functional clustering within cancer-related and cell cycle regulatory pathways. Nodes represent proteins, and edges represent predicted or experimentally validated interactions

Text mining of the figure suggests these Homo sapiens genes: CDKN2B, FBXL3, ABCG2, CDKN2A, TERT, PRKDC, TP53, FRG1, CHD2, IL4R, TLR5, TLR1, MYO6, TFAM, DNAAF4, MFF, AK2, NANOS1, PRKRA
